PIGT, phosphatidylinositol glycan anchor biosynthesis, class T (Macaca mulatta)
============================================================

Lipid-related gene in the LIPID MAPS Proteome Database (LMP014553). Gene ID 710556. UniProt F7FDU1.

Alternate names: phosphatidylinositol glycan anchor biosynthesis, class T;
Map Location: chromosome:10
KEGG pathways: Glycosylphosphatidylinositol(GPI)-anchor biosynthesis; Metabolic pathways
GO function: GPI-anchor transamidase activity (IEA)
GO process: attachment of GPI anchor to protein (IEA); neuron apoptotic process (IEA); neuron differentiation (IEA)
GO component: cytoplasmic membrane-bounded vesicle (IEA); GPI-anchor transamidase complex (IEA)
Domains: GPI transamidase component PIG-T